MNXR123397: reaction in the MetaNetX namespace

Reaction: glyoxal (MNXM11726) + H2O (WATER) = H(+) (MNXM1) + glycolate (MNXM222)
Mass and charge balanced.
Compounds:
- glyoxal (MNXM11726; chebi:34779), C2H2O2, charge 0, SMILES O=CC=O
- H2O (WATER; mnx:WATER), H2O, charge 0, SMILES [H]O[H]
- H(+) (MNXM1; mnx:PROTON), H, charge 1, SMILES [H+]
- glycolate (MNXM222; chebi:29805), C2H3O3, charge -1, SMILES O=C([O-])CO
EC numbers: 4.2.1

The same reaction in each source database:
- MetaCyc RXN0-7173: glyoxal + H2O => glycolate + H+
- Rhea 51672: glyoxal + H2O = glycolate + H(+)
- ModelSEED rxn48368: H2O + Glyoxal = H+ + Glycolate
